A KEGG ortholog group

The ortholog described above: Zierdtviridae DNA polymerase
KEGG ortholog K26727
Symbol: pol
